Regulatory module: Module M56.34: nucleobase-containing small molecule interconversion
Species: Escherichia coli str. K-12 substr. MG1655
Database: Abasy Atlas
Enriched processes: nucleobase-containing small molecule interconversion (GO:0015949, q = 1.7e-03)
Method: natural decomposition of the regulatory network into locally independent modules

Genes:
- nrdD: ribonucleoside-triphosphate reductase
- nrdG: NrdG
- nrdR: NrdR
